Relations of Homo sapiens WNT3A in Comparative Toxicogenomics Database, through Pathway Commons
This database curates links between chemicals and genes. Its gene-to-gene pairs are inferred by rule, often only because both genes are linked to the same chemical, so the cited papers may not show a direct effect.

WNT3A changes the state of CTNNB1 [PMID 9312064, 9482734, 10023673, 10421629, 10488109, 10652270 and 15 more]; CYP1A1 [PMID 34403729]; EP300 [PMID 34403729].
WNT3A controls expression of A2M [PMID 34480604]; ABCC1 [PMID 34480604]; ACSL5 [PMID 34480604]; ACTN2 [PMID 34480604]; AFP [PMID 34480604]; ALB [PMID 34480604]; ALDOA [PMID 34480604]; AMHR2 [PMID 34480604]; ANXA1 [PMID 34480604]; APOA1 [PMID 34480604]; ASCL1 [PMID 34480604]; BMP4; BMP5 [PMID 34480604]; CDC20 [PMID 34480604]; CDH10 [PMID 34480604]; CEACAM6 [PMID 34480604]; CIDEC [PMID 34480604]; COL3A1 [PMID 34480604]; CREB1; CRYAB [PMID 34480604]; CTNNB1; CYP1A1 [PMID 34403729]; CYP24A1 [PMID 34480604]; CYP26B1 [PMID 34480604]; CYP3A5 [PMID 34480604].
WNT3A controls expression of DCC [PMID 34480604]; DCN [PMID 34480604]; DCX [PMID 34480604]; DHRS9 [PMID 34480604]; DNAJB1 [PMID 34480604]; EBF3 [PMID 34480604]; ECSCR [PMID 34480604]; EGLN3 [PMID 34480604]; ELAVL3 [PMID 34480604]; ELAVL4 [PMID 34480604]; EMX2 [PMID 34480604]; ESRG [PMID 34480604]; FABP1 [PMID 34480604]; FAH [PMID 34480604]; FBXO32 [PMID 34480604]; FGB [PMID 34480604]; FGF7 [PMID 34480604]; FGG [PMID 34480604]; FLRT3 [PMID 34480604]; FLT1 [PMID 34480604]; FOXD3 [PMID 34480604]; FOXG1 [PMID 34480604]; GADD45A [PMID 34480604]; GATA6 [PMID 34480604]; GCLM [PMID 34480604].
WNT3A controls expression of GPR183 [PMID 34480604]; GPX2 [PMID 34480604]; GRIA2 [PMID 34480604]; GRIA3 [PMID 34480604]; GSTA1 [PMID 34480604]; GSTA2 [PMID 34480604]; GSTO1 [PMID 34480604]; GSTP1 [PMID 34480604]; GUCY1A1 [PMID 34480604]; H2BC14 [PMID 34480604]; HAND2 [PMID 34480604]; HAVCR1 [PMID 34480604]; HES5 [PMID 34480604]; HMGCS2 [PMID 34480604]; HOXA2 [PMID 34480604]; HOXB3 [PMID 34480604]; HOXD4 [PMID 34480604]; HOXD8 [PMID 34480604]; HSD3B1 [PMID 34480604]; IGFBP7 [PMID 34480604]; IL1R1 [PMID 34480604]; ISL1 [PMID 34480604]; KEAP1 [PMID 34480604]; KRT6A [PMID 34480604]; LCK [PMID 34480604].
WNT3A controls expression of LEF1 [PMID 34480604]; LUM [PMID 34480604]; MAFG [PMID 34480604]; MLIP [PMID 34480604]; MMP1 [PMID 34480604]; MPZL1 [PMID 34480604]; MYL4 [PMID 34480604]; NQO1 [PMID 34480604]; NR2F1 [PMID 34480604]; NR2F2 [PMID 34480604]; OLIG2 [PMID 34480604]; OTX2 [PMID 34480604]; PDE1A [PMID 34480604]; PLN [PMID 34480604]; POU5F1 [PMID 34480604]; RBM20 [PMID 34480604]; RRAD [PMID 34480604]; SCARB1 [PMID 34480604]; SCN2A [PMID 34480604]; SEMA3C [PMID 34480604]; SERPINA1 [PMID 34480604]; SFRP2 [PMID 34480604]; SH3BP5 [PMID 34480604]; SLCO2B1 [PMID 34480604]; SOX1 [PMID 34480604].
WNT3A controls expression of SOX2 [PMID 14688391, 15493035, 15519247, 15988017, 16153702, 17068183 and 7 more]; SPTSSB [PMID 34480604]; SQSTM1 [PMID 34480604]; SRXN1 [PMID 34480604]; STMN2 [PMID 34480604]; TBX2 [PMID 34480604]; TF [PMID 34480604]; TFAP2A [PMID 19060333, 26839343, 26934293, 28886367, 34480604]; TM4SF4 [PMID 34480604]; TTR [PMID 34480604]; TXNRD1 [PMID 34480604]; UGT2A3 [PMID 34480604]; VCAM1 [PMID 34480604]; VGLL1 [PMID 34480604]; VTN [PMID 34480604]; ZFAND2A [PMID 34480604].
WNT3A has its expression controlled by ARL6 [PMID 32522577]; HOXA-AS2 [PMID 32048402]; MIR106B [PMID 32048402]; TGFB1 [PMID 30165855].
WNT3A is affected by 17beta-estradiol [PMID 30165855]; Arsenic [PMID 23108036]; CHIR 99021 [PMID 31711903]; Glyphosate [PMID 31874349]; N-[2-(4-bromocinnamylamino)ethyl]isoquinoline-5-sulfonamide [PMID 34070360]; Nor-9-carboxy-delta9-THC [PMID 30521419]; XAV939 [PMID 37748667]; all-trans-retinoic acid [PMID 31711903]; belinostat [PMID 23671600]; benzo[a]pyrene [PMID 27901495]; bisphenol A [PMID 22574217]; cadmium atom [PMID 32522577, 36321828]; cyfluthrin [PMID 32028016]; cypermethrin [PMID 32028016]; deguelin [PMID 19861542]; dioxygen [PMID 34648812]; ethylparaben [PMID 37690743]; hexachlorophene [PMID 16735606]; lipopolysaccharide [PMID 32048402]; niclosamide [PMID 19772353, 22576131, 27492973]; paclitaxel [PMID 34648812]; silicon dioxide [PMID 25895662, 27095093]; thymoquinone [PMID 32112862].